Caption: Olfactory receptor (OR) signaling pathways. A) The canonical OR signaling pathway in the olfactory epithelium. OR-ligand binding activates Golfactory (Golf) leading to increased cAMP via Adenylate Cyclase 3 (AC3) and the subsequent depolarization of olfactory sensory neurons. B) The potential OR signaling pathways in the kidney. As Golf and AC3 are not ubiquitous in the nephron, it is likely that an activated renal OR binds a stimulatory G protein (Gs) leading to cAMP production by different adenylate cyclases and changes in renal function.
Paper: How does your kidney smell? Emerging roles for olfactory receptors in renal function. Blythe D. Shepard, et al. Pediatr Nephrol. ;31(5):715-723. PMC4752438, F1
Pathway figure: Olfactory receptor (OR) signaling pathways
